aspartate kinase / homoserine dehydrogenase

Organism: Arabidopsis thaliana

Subunits:
Aspartokinase 1, chloroplastic (AK1, UniProt Q9LYU8), 2 copies, EC 2.7.2.4. Involved in the first step of essential amino acids lysine, threonine, methionine and isoleucine synthesis via the aspartate-family pathway.
Aspartokinase 2, chloroplastic (AK2, UniProt O23653), 4 copies, EC 2.7.2.4. Involved in the first step of essential amino acids lysine, threonine, methionine and isoleucine synthesis via the aspartate-family pathway.

Reactions catalysed:
L-Aspartate-semialdehyde + Hydrogen Ion + NADPH => NADP + L-Homoserine